# Pld1
Organism: Mus musculus
Protein name: Phospholipase D1

Ligands in cell-cell communication lists:
- Arf6 (ADP-ribosylation factor 6): listed by CellTalkDB, LIANA mouse consensus; PMID 30944160